Reaction: 2 nitric oxide + NADP(+) + 2 L-citrulline = 2 N(omega)-hydroxy-L-arginine + O2 + NADPH
Not balanced or not checked.
Compounds:
- nitric oxide (MNXM1107902; chebi:16480), NO, charge 0, SMILES [N]=O
- NADP(+) (MNXM5; chebi:58349), C21H25N7O17P3, charge -3, SMILES NC(=O)C1=CC=C[N+]([C@@H]2O[C@H](COP(=O)([O-])OP(=O)([O-])OC[C@H]3O[C@@H](N4C=NC5=C4N=CN=C5N)[C@H](OP(=O)([O-])[O-])[C@@H]3O)[C@@H](O)[C@H]2O)=C1
- L-citrulline (MNXM732471; chebi:57743), C6H13N3O3, charge 0, SMILES NC(=O)NCCC[C@H]([NH3+])C(=O)[O-]
- N(omega)-hydroxy-L-arginine (MNXM1371096; chebi:60107), C6H15N4O3, charge 1, SMILES [NH2+]=C(NO)NCCC[C@H]([NH3+])C(=O)[O-]
- O2 (MNXM735438; chebi:15379), O2, charge 0, SMILES O=O
- NADPH (MNXM738702; chebi:57783), C21H26N7O17P3, charge -4, SMILES NC(=O)C1=CN([C@@H]2O[C@H](COP(=O)([O-])OP(=O)([O-])OC[C@H]3O[C@@H](N4C=NC5=C4N=CN=C5N)[C@H](OP(=O)([O-])[O-])[C@@H]3O)[C@@H](O)[C@H]2O)C=CC1

The same reaction in each source database:
- ModelSEED: NADPH + O2 + 2 N-(omega)-Hydroxyarginine = NADP + 5 H+ + 2 Citrulline + 2 NO

Names: N-(omega)-Hydroxyarginine,NADPH:oxygen oxidoreductase; (nitric-oxide-forming); nitric-oxide synthase (NADPH)
EC numbers: 1.14.13.39 (nitric-oxide synthase (NADPH))
Source identifiers: ModelSEED rxn00082
MetaNetX MNXR144493
